TRNA-queuosine biosynthesis in Alteromonas mediterranea (strain DSM 17117 / CIP 110805 / LMG 28347 / Deep ecotype)

Class: tRNA modification

Member: S-adenosylmethionine:tRNA ribosyltransferase-isomerase, gene queA (MADE_1012970), UniProt B4RVF4, EC 2.4.99.17
  7-aminomethyl-7-carbaguanosine(34) in tRNA + S-adenosyl-L-methionine = epoxyqueuosine(34) in tRNA + adenine + L-methionine + 2 H(+) [RHEA:32155]
  Location: Cytoplasm
  Evidence for the pathway: by sequence model
